NRXN2
Type: protein
Organism: Homo sapiens
Identifier: Q9P2S2
Protein name: Neurexin-2

Targets:
NRXN2 up-regulates the activity of DAG1 by binding. PMID 22626542
NRXN2 up-regulates the activity of NLGN2 by binding. PMID 22626544